Equation: trans-glutaconate + acetyl-CoA = (2E)-glutaconyl-CoA + acetate
Left side:
- trans-glutaconate [(E)-glutaconate(2−)]: CHEBI:36460; formula C5H4O4, charge -2; SMILES O=C([O-])/C=C/CC(=O)[O-]
- acetyl-CoA [acetyl-CoA(4−)]: CHEBI:57288; formula C23H34N7O17P3S, charge -4; SMILES CC(=O)SCCNC(=O)CCNC(=O)[C@H](O)C(C)(C)COP(=O)([O-])OP(=O)([O-])OC[C@H]1O[C@@H](n2cnc3c(N)ncnc32)[C@H](O)[C@@H]1OP(=O)([O-])[O-]
Right side:
- (2E)-glutaconyl-CoA [trans-4-carboxybut-2-enoyl-CoA(5−)]: CHEBI:57353; formula C26H35N7O19P3S, charge -5; SMILES CC(C)(COP(=O)([O-])OP(=O)([O-])OC[C@H]1O[C@@H](n2cnc3c(N)ncnc32)[C@H](O)[C@@H]1OP(=O)([O-])[O-])[C@@H](O)C(=O)NCCC(=O)NCCSC(=O)/C=C/CC(=O)[O-]
- acetate: CHEBI:30089; formula C2H3O2, charge -1; SMILES CC(=O)[O-]
Reaction SMILES (left to right): O=C([O-])/C=C/CC(=O)[O-].CC(=O)SCCNC(=O)CCNC(=O)[C@H](O)C(C)(C)COP(=O)([O-])OP(=O)([O-])OC[C@H]1O[C@@H](N2C=NC3=C2N=CN=C3N)[C@H](O)[C@@H]1OP(=O)([O-])[O-]>>CC(C)(COP(=O)([O-])OP(=O)([O-])OC[C@H]1O[C@@H](N2C=NC3=C2N=CN=C3N)[C@H](O)[C@@H]1OP(=O)([O-])[O-])[C@@H](O)C(=O)NCCC(=O)NCCSC(=O)/C=C/CC(=O)[O-].CC(=O)[O-]
Status: approved, chemically balanced.

Enzymes curated in Swiss-Prot (2 proteins, 1 organisms):
- Acidaminococcus fermentans (strain ATCC 25085 / DSM 20731 / CCUG 9996 / CIP 106432 / VR4): gctA (Q59111); gctB (Q59112)

Literature: PMID:6945182

Enzyme classification: EC 2.8.3.12, glutaconate CoA-transferase
Gene Ontology function: GO:0018730 glutaconate CoA-transferase activity
Cross-references: MetaCyc GLUTACONATE-COA-TRANSFERASE-RXN; KEGG R03884
Rhea entry RHEA:23208.
